# 4-Hydroxy-2-butynal
KEGG compound C02648
Also called: 4-Hydroxybut-2-ynal

Properties
Formula: C4H4O2
Exact mass: 84.0211
Mol weight: 84.0734

Reactions
2-Butyne-1,4-diol + NAD+ <=> 4-Hydroxy-2-butynal + NADH + H+ (R03963, EC 1.1.1.165)

Cross-references
PubChem: 5625
ChEBI: 16711
3DMET: B00475
NIKKAJI: J2.739.319E
